Pathway figure: Schema of signaling pathways involved in leptin-induced OSM expression in osteoblasts.Leptin enhances OSM production in human osteoblasts by inhibition miR-93 expression through the Akt signaling pathway
Paper: Leptin Induces Oncostatin M Production in Osteoblasts by Downregulating miR-93 through the Akt Signaling Pathway. Wei-Hung Yang, et al. Int J Mol Sci. 2014 Sep;15(9):15778-15790. PMC4200751, F6
Candidate Homo sapiens genes, from OCR of the figure and alias matching: AKT1, AKT3, AKT2
